Possible Homo sapiens genes, matched automatically to the figure's text: BTC, EGFR, GIP, IRS2, GIPR, SIRT1, CCND2, CTNNB1, TCF7L2, FOXA2, PDX1, CDK2

Caption: GPCR (or GPR) signaling in the regulation of β-cell proliferation. A: Rodent β-cells. The incretin hormones, GLP-1 and GIP, bind to their respective GPCRs, GLP-1R and GIPR, releasing the “active” Gαs subunit, which stimulates adenylate cyclase (AC) and cAMP synthesis. cAMP signals though either PKA or EPAC pathways. PKA phosphorylates CREB, which upregulates transcription of key proliferative β-cell genes (e.g., cyclin D1, cyclin A2, Pdx1, Irs2) and downregulates transcription of the cell cycle inhibitor p27. IRS2 supports autocrine/paracrine stimulation of IGF/IGF receptor (IGFR)/PI3K-Akt (Akt-PKB) signaling. Akt activation enhances proliferation through a dual effect: activation of mTORC1 and its target p70 ribosomal S6K1 and phosphorylation and inactivation of FOXO1, which allows FOXA activation and PDX1 expression. GLP-1 also inactivates FOXO1 by inhibiting SirT1-mediated deacetylation of FOXO1. Through a variety of cross-talk mechanisms, GLP-1 activates multiple other signaling pathways: PI3K/atypical PKCζ, transactivation of EGFR through c-Src tyrosine kinase activation of its ligand betacellulin (BTC), ERK1/2, and Wnt signaling pathway molecules β-catenin and transcription factor 7–like 2 (TCF7L2). Another GPCR member, PTHR-1, is activated by PTHrP, leading to increased β-cell proliferation through PI3K-atypical PKCζ phosphorylation. Overexpression of PTHrP in β-cells induces cyclin D2 expression and reduces levels of the cell cycle inhibitor p16. Activation of the cannabinoid receptor, CB1R, by its ligands anandamide (AEA) and Δ-9-tetrahydrocannabinol (THC), reduces β-cell proliferation via inhibition of the insulin/IGF-1/IRS2/AKT signaling pathway through the heterotrimeric G-protein, Gαi. The potential effect of CB1R on proliferation by modulating AC is not fully understood. Green arrows indicate activation of pathways and red lines denote inhibition of pathways. Signaling pathways are denoted by solid lines downstream of GLP-1R, dashed lines downstream of PTHR-1, and dotted lines downstream of GIPR. B: Human β-cells. The GPCRs, GLP-1R, GIPR, PTHR-1, and CB1R are all present on human β-cells. Whether GLP-1 enhances human β-cell proliferation is unclear, as one report reveals a modest increase in proliferation () and another indicates no increase in replication with GLP-1 analogs (). PTHrP induces human β-cell proliferation in vitro and increases expression of the cell cycle activators cyclin E and cdk2 in human islets. In gray are molecules and pathways that are known to be activated by GPCRs in rodents but are not known to be downstream of GPCRs in human β-cells.
Paper: Human β-Cell Proliferation and Intracellular Signaling: Part 3. Andrew F. Stewart, et al. Diabetes. 2015 Jun;64(6):1872-1885. PMC4439562, F4
Pathway figure: GPCR (or GPR) signaling in the regulation of Beta-cell proliferation
